The Human Coronavirus 229E Viroporin (229E Viroporin) Family (TC 1.A.89)

Transporter Classification Database family. Class 1: Channels/Pores; subclass 1.A: α-Type Channels.

A locus located between the spike and envelope genes is conserved in all coronaviruses and contains a complete or truncated open reading frame (ORF). Zhang et al. 2013 demonstrated that ORF4a of the human coroavirus 229E is similar to a viroporin, ORF3a, from the severe acute respiratory syndrome coronavirus (SARS-CoV). ORF4a forms ion channels and regulates virus release. When ORF4a proteins were expressed in infected cells, they localized to the endoplasmic reticulum/Golgi intermediate compartment (ERGIC) and formed homo-oligomers through disulfide bridges that possessed ion channel activity in both Xenopus oocytes and yeast. Based on the measurement of conductance to different monovalent cations, ORF4a appeared to form a non-selective channel for monovalent cations. Viral production decreased when ORF4a protein expression was suppressed by siRNA in infected cells. Thus, the HCoV-229E ORF4a protein is functionally analogous to the SARS-CoV ORF3a protein which also acts as a viroporin to regulates virus production.